Reaction: ATP + meso-2,6-Diaminoheptanedioate + UDP-N-acetylmuramoyl-L-alanyl-D-glutamate <-> ADP + Phosphate + UDP-N-acetylmuramoyl-L-alanyl-D-gamma-glutamyl-meso-2,6-diaminopimelate (SABIO-RK)
Pathways: Lysine biosynthesis; Lysine degradation; Metabolic pathways; Peptidoglycan biosynthesis
KEGG Reaction: R02788

Mycobacterium tuberculosis: UDP-N-acetylmuramoyl-L-alanyl-D-glutamate---2,6-diaminopimelate ligase (EC 6.3.2.13), murE (P9WJL3). Source: Development of a one-pot assay for screening and identification of Mur pathway inhibitors in Mycobacterium tuberculosis (PMID 27734910).
  - UDP-N-acetylmuramoyl-L-alanyl-D-glutamate + meso-2,6-Diaminoheptanedioate + ATP => UDP-N-acetylmuramoyl-L-alanyl-D-gamma-glutamyl-meso-2,6-diaminopimelate + ADP + Phosphate; inhibited by Cycloserine; cofactor Mg2+
  - meso-2,6-Diaminoheptanedioate + UDP-N-acetylmuramoyl-L-alanyl-D-glutamate + ATP => ADP + Phosphate + UDP-N-acetylmuramoyl-L-alanyl-D-gamma-glutamyl-meso-2,6-diaminopimelate; inhibited by 2-Chloro-5-(5-{[3-(4-nitrophenyl)-4-oxo-2-thioxo-1,3-thiazolidin-5-ylidene]methyl}-2-furyl)benzoic acid; cofactor Mg2+
  - ATP + UDP-N-acetylmuramoyl-L-alanyl-D-glutamate + meso-2,6-Diaminoheptanedioate => Phosphate + UDP-N-acetylmuramoyl-L-alanyl-D-gamma-glutamyl-meso-2,6-diaminopimelate + ADP; inhibited by 2-Chloro-5-(5-{[3-(3-nitrophenyl)-4-oxo-2-thioxo-1,3-thiazolidin-5-ylidene]methyl}-2-furyl)benzoic acid; cofactor Mg2+